Possible Homo sapiens genes, matched automatically to the figure's text: VAMP3, STX18, CALR, TLR2, TLR4, CD14, TLR6, MARCO, CD36, RILP, ST7, TUBB, MPO

Caption: The signaling pathway diagram of phagosome (the images are sourced from the DAVID database 2024.05)
Paper: Impact of Protein Coronas on Lipid Nanoparticle Uptake and Endocytic Pathways in Cells. Rui Wang, et al. Molecules. 2024 Oct;29(20). PMC11510507, F5
Pathway figure: Signaling pathway diagram of phagosome (the images are sourced from the DAVID database 2024
